Drug group: Ruxolitinib
KEGG drug group DG00719

Class
Antineoplastic
DG02022  Non-receptor tyrosine kinase inhibitor
Other
DG02020  Janus kinase inhibitor
Metabolizing enzyme substrate
DG01642  CYP2C9 substrate
DG02913  CYP3A4 substrate

Members
D09959  Ruxolitinib (USAN/INN)
D09960  Ruxolitinib phosphate (JAN/USAN)  <JP/US>

Comment
ATC code: L01EJ01
